Endothelial Scaffolding Protein ENH (Enigma Homolog Protein) Promotes PHLPP2 (Pleckstrin Homology Domain and Leucine-Rich Repeat Protein Phosphatase 2)-Mediated Dephosphorylation of AKT1 and eNOS (Endothelial NO Synthase) Promoting Vascular Remodeling.
Source: Biofactoid, through Pathway Commons. Organism: Homo sapiens.
These relations were computed from reaction records, so a cited paper may support only one of the underlying steps.

Relations between its molecules:
AKT1 changes the state of NOS3 [PMID 10376602, 10376603, 10671564, 10908731, 11029403, 11044445 and 113 more].
AKT1 controls phosphorylation of NOS3 [PMID 10376602, 10376603, 10671564, 10908731, 11029403, 11044445 and 113 more].
NOS3 controls production of nitric oxide [PMID 7515611, 7526779, 7545544, 7558036, 8782602, 9173876 and 42 more].

Genes (2): AKT1, NOS3
Small molecules (1): nitric oxide